EC 2.1.1.37: DNA (cytosine-5-)-methyltransferase (BRENDA) (part 4 of 6)
Reaction: S-adenosyl-L-methionine + DNA containing cytosine = S-adenosyl-L-homocysteine + DNA containing 5-methylcytosine

Protein in Oryza sativa: L. cv Roncarolo [Giordano 1991]; MET1B (B1Q3J6), B9FJ44, MET1A (Q10C15), DRM2 (Q10SU5), CMT1 (Q8H854), Q8SBB4 (MET1B (B1Q3J6): MET1B or MET1-2; subsp. japonica, encodes a total of 10 genes that contain the highly conserved MTase catalytic domain; B9FJ44: subsp. japonica, encodes a total of 10 genes that contain the highly conserved MTase catalytic domain; MET1A (Q10C15): subsp. japonica, encodes a total of 10 genes that contain the highly conserved MTase catalytic domain; DRM2 (Q10SU5): Zmt3; subsp. japonica, encodes a total of 10 genes that contain the highly conserved MTase catalytic domain; CMT1 (Q8H854): CMT1; subsp. japonica, encodes a total of 10 genes that contain the highly conserved MTase catalytic domain; Q8SBB4: subsp. japonica, encodes a total of 10 genes that contain the highly conserved MTase catalytic domain) [Sharma 2009]; MET1B (B1Q3J6), MET1A (Q7Y1I7) (MET1B (B1Q3J6): MET1-2; genes MET1-2; MET1A (Q7Y1I7): MET1-1; gene MET1-1) [Teerawanichpan 2009]
Natural substrates and products in Oryza sativa: DNA + S-adenosyl-L-methionine -> DNA containing 5-methylcytosine + S-adenosyl-L-homocysteine [Sharma 2009, Teerawanichpan 2009]; MTase performs two basic kinds of methylation activities: maintenance methylation, i.e. addition of methyl groups to cytosines of a hemimethylated DNA after DNA replication, and de novo methylation, i.e. methylation of cytosines in nonmethylated DNA [Sharma 2009]
Substrates and products in Oryza sativa: S-adenosyl-L-methionine + DNA -> S-adenosyl-L-homocysteine + DNA containing 5-methylcytosine [Giordano 1991]; S-adenosyl-L-methionine + DNA -> S-adenosyl-L-homocysteine + DNA containing 5-methylcytosine (native plant DNA or hemimethylated poly(dI-MedC)*poly(dI-dC)) [Giordano 1991]; DNA + S-adenosyl-L-methionine -> DNA containing 5-methylcytosine + S-adenosyl-L-homocysteine (substrate is chloroplast DNA, no activity with mitochondrial DNA. Substrate sources are etiolated leaf-rice DNA, dry embryo-rice DNA, 10-day-old shoot-rice DNA, mature leaf-rice DNA. The purified protein prefers hemi-methylated DNA substrate, substrate specificity, the enzyme is specific for d(C-G) sites, overview) [Teerawanichpan 2009]; poly(dG-mdC)-poly(dG-dC) + S-adenosyl-L-methionine -> ? [Teerawanichpan 2009]; poly(dI-mdC)-poly(dI-dC) + S-adenosyl-L-methionine -> ? [Teerawanichpan 2009]
Cofactors in Oryza sativa: S-adenosyl-L-methionine [Sharma 2009, Teerawanichpan 2009]
Inhibitors (-) in Oryza sativa: inhibitory effects by methyl donor analogs, base analogs, cations, and cationic amines on rice DNA MTase; inhibitory effects by methyl donor analogs, base analogs, cations, and cationic amines on rice DNA MTase [Teerawanichpan 2009]
KM in Oryza sativa: Km-value for poly(dI-MedC)*poly(dI-dC): 0.017 mg/ml [Giordano 1991]; 0.0026 mM for S-adenosyl-L-methionine [Giordano 1991]; kinetics [Teerawanichpan 2009]; 0.00263 mM for S-adenosyl-L-methionine (pH 7.6, 25°C) [Teerawanichpan 2009]
Specific activity in Oryza sativa: 0.0013 µmol/min/mg (purified enzyme with substrate hemi-methylated DNA substrate poly(dI-mdC)poly(dI-dC)) [Teerawanichpan 2009]
Function in Oryza sativa: physiological function (MTases play a role in the epigenetic process affecting genome activity during reproductive development and stress) [Sharma 2009]
Localisation in Oryza sativa: nucleus (DNA MTase is enriched in nuclei) [Teerawanichpan 2009]
Source tissue in Oryza sativa: cell suspension culture [Giordano 1991]; microarray-based gene expression profile of all 10 MTases during 22 stages and tissues that include 14 stages of reproductive development and five vegetative tissues together with three stresses, cold, salt and dehydration stress, revealing specific windows of MTase activity during panicle and seed development, overview [Sharma 2009]; callus [Teerawanichpan 2009]; inflorescence [Teerawanichpan 2009]; leaf (only the OsMET1-1 mRNAis slightly accumulated in young leaves, in which virtually no OsMET1-2 transcripts is detectable) [Teerawanichpan 2009]; only the OsMET1-1 mRNAis slightly accumulated in young leaves, in which virtually no OsMET1-2 transcripts is detectable [Teerawanichpan 2009]; root (young) [Teerawanichpan 2009]; seed (DNA MTase activity is remarkably increased during imbibing dry seeds) [Teerawanichpan 2009]; seedling [Teerawanichpan 2009]; shoot [Teerawanichpan 2009]
Subunits in Oryza sativa: domain structures of isozymes, overview [Sharma 2009]
Molecular weight in Oryza sativa: 54000 Da (sucrose density gradient centrifugation) [Giordano 1991]; 160000-170000 Da (gel filtration) [Teerawanichpan 2009]
pH optimum in Oryza sativa: 8 [Giordano 1991]; 7.6-8 [Teerawanichpan 2009]
pH range in Oryza sativa: 7.6-8.7 (50% of maximal activity at pH 7.6 and at pH 8.7) [Giordano 1991]
Temperature optimum in Oryza sativa: 25 °C [Teerawanichpan 2009]
Thermal stability in Oryza sativa: 4 °C (stable for 5 days) [Giordano 1991]; 30 °C (15 min, stable) [Giordano 1991]; 42 °C (half-life: 48 s) [Giordano 1991]
Storage in Oryza sativa: -20°C, stable for more than 2 months [Giordano 1991]; 4°C, stable for 5 days [Giordano 1991]
Cloning in Oryza sativa: gene MET1B or MET1-2, phylogenetic analysis, microarray-based gene expression profile of all 10 MTases during 22 stages and tissues that include 14 stages of reproductive development and five vegetative tissues together with three stresses, cold, salt and dehydration stress, revealing specific windows of MTase activity during panicle and seed development, overview [Sharma 2009]; gene OsCMT1, phylogenetic analysis, microarray-based gene expression profile of all 10 MTases during 22 stages and tissues that include 14 stages of reproductive development and five vegetative tissues together with three stresses, cold, salt and dehydration stress, revealing specific windows of MTase activity during panicle and seed development, overview [Sharma 2009]; gene Zmt3, phylogenetic analysis, microarray-based gene expression profile of all 10 MTases during 22 stages and tissues that include 14 stages of reproductive development and five vegetative tissues together with three stresses, cold, salt and dehydration stress, revealing specific windows of MTase activity during panicle and seed development, overview [Sharma 2009]; phylogenetic analysis, microarray-based gene expression profile of all 10 MTases during 22 stages and tissues that include 14 stages of reproductive development and five vegetative tissues together with three stresses, cold, salt and dehydration stress, revealing specific windows of MTase activity during panicle and seed development, overview [Sharma 2009]; gene MET1-1, DNA and amino acid sequence determination and analysis [Teerawanichpan 2009]; gene MET1-2, DNA and amino acid sequence determination and analysis [Teerawanichpan 2009]
Purification in Oryza sativa: native enzyme from nuclear extracts from shoots of 10-day-old rice seedlings, 800fold by anion exchange and heparin affinity chromatography, and gel filtration [Teerawanichpan 2009]
Names used in Oryza sativa: CMT1 [Sharma 2009]; cytosine DNA methyltransferase [Sharma 2009]; cytosine DNA MTase [Sharma 2009]; MET1B [Sharma 2009]; four main subfamilies of MTases exist in plants [Sharma 2009]; in plants exist four main subfamilies of MTases [Sharma 2009]; Zmt3 [Sharma 2009]; DNA methyltransferase [Teerawanichpan 2009]; DNA MTase [Teerawanichpan 2009]

Protein in Haemophilus parahaemolyticus: studied in [Lubys 1996, van Bemmel 2009]; hhaIM (P05102) [Cohen 2005, Lukinavicius 2012, Utsumi 2018, Kasai 2018]
Natural substrates and products in Haemophilus parahaemolyticus: the enzyme is capable of protecting plasmid DNA in vivo against action of the cognate restriction endonuclease [Lubys 1996]; DNA + S-adenosyl-L-methionine -> DNA containing 5-methylcytosine + S-adenosyl-L-homocysteine [van Bemmel 2009]
Substrates and products in Haemophilus parahaemolyticus: S-adenosyl-L-methionine + DNA -> S-adenosyl-L-homocysteine + DNA containing 5-methylcytosine [Lubys 1996, Cohen 2005]; S-adenosyl-L-methionine + unmethylated 30-mer DNA containing cytosine -> S-adenosyl-L-homocysteine + unmethylated 30-mer DNA containing 5-methylcytosine [Cohen 2005]; a 2'-deoxycytidine in DNA + S-adenosyl-L-methionine -> a 5-methyl-2'-deoxycytidine in DNA + H+ + S-adenosyl-L-homocysteine [Utsumi 2018]; the entire reaction mechanism of DNMT is divided into six steps, which are scanning, recognition, flipping, loop locking, methylation, and releasing. [Utsumi 2018]
Cofactors in Haemophilus parahaemolyticus: S-adenosyl-L-methionine (the ternary complexes between the enzyme, 2-(1H)-pyrimidinone inhibitor, and the cofactor S-adenosyl-L-methionine are maintained through the formation of a reversible covalent interaction) [van Bemmel 2009]
Inhibitors (-) in Haemophilus parahaemolyticus: 5'-(3-aminopropylthio)-5'-deoxyadenosine [Cohen 2005]; 5'-(3-carboxypropylthio)-5'-deoxyadenosine [Cohen 2005]; S-(2'-deoxy-beta-D-ribofuranosyladenosin-5'-yl)-L-homocysteine [Cohen 2005]; S-(N6 -benzoyladenosin-5'-yl)-L-homocysteine [Cohen 2005]; S-adenosin-5'-yl-L-homocysteine methylamide [Cohen 2005]; S-adenosyl-L-homocysteine [Cohen 2005]; S-cytid-5'-yl-L-homocysteine [Cohen 2005]; S-inosin-5'-yl-L-homocysteine [Cohen 2005]; 2-(1H)-pyrimidinone riboside (i.e. zebularine, is a more stable, less cytotoxic inhibitor compared to 5-azacytidine probably due to differing stability and reversibility of the covalent bonds. The ternary complexes between the enzyme, 2-(1H)-pyrimidinone inhibitor, and the cofactor S-adenosyl-L-methionine are maintained through the formation of a reversible covalent interaction) [van Bemmel 2009]; 5-azacytidine (zebularine is a more stable, less cytotoxic inhibitor compared to 5-azacytidine probably due to differing stability and reversibility of the covalent bonds) [van Bemmel 2009]; inhibitor binding kinetics [van Bemmel 2009]; oligodeoxyribonucleotides containing 2-(1H)-pyrimidinone (oligodeoxyribonucleotides containing 2-(1H)-pyrimidinone at the enzymatic target site are competitive inhibitors of both prokaryotic and mammalian DNA C5 methyltransferases, overview) [van Bemmel 2009]; oligodeoxyribonucleotides containing 5-azacytidine (5-azacytosine oligodeoxyribonucleotides form complexes with C5 DNA methyltransferases that are irreversible when the 5-azacytosine ring is intact, overview) [van Bemmel 2009]; synthesis of 2-amino-3-cyano-4-halopyridine-C-nucleosides (dXPCN) and oligodeoxyribonucleotides containing dXPCN, as inhibitors of DNMT. Oligodeoxyribonucleotides have a cyano group as an electron-withdrawing group at the C3 position of the pyridine ring. Oligodeoxyribonucleotides containing dXPCN effectively form a complex with DNMTs and exhibit cell antiproliferation activity against human cancer cells [Kasai 2018]
Ki in Haemophilus parahaemolyticus: 0.000015 mM for S-adenosyl-L-homocysteine [Cohen 2005]; 0.0081 mM for S-(N6 -benzoyladenosin-5'-yl)-L-homocysteine [Cohen 2005]; 0.013 mM for 5'-(3-carboxypropylthio)-5'-deoxyadenosine [Cohen 2005]; 0.016 mM for 5'-(3-aminopropylthio)-5'-deoxyadenosine [Cohen 2005]; 0.027 mM for S-cytid-5'-yl-L-homocysteine [Cohen 2005]; 0.044 mM for S-(2'-deoxy-b -D-ribofuranosyladenosin-5'-yl)-L-homocysteine [Cohen 2005]; 0.059 mM for S-adenosin-5'-yl-L-homocysteine methylamide [Cohen 2005]
KM in Haemophilus parahaemolyticus: 0.000004 mM for unmethylated 30-mer DNA containing cytosine (pH 7.5, 37°C) [Cohen 2005]; 0.00011 mM for S-adenosyl-L-methionine (pH 7.5, 37°C) [Cohen 2005]
Variants in Haemophilus parahaemolyticus: N304A (4fold improved activity with S-adenosyl-L-methionine analog containing a S-butynyl group, 5fold improved actitivity with S-adenosyl-L-methionine analog containing a S-pentynyl group) [Lukinavicius 2012]; Q82A (4fold improved activity with S-adenosyl-L-methionine analog containing a S-butynyl group, 16fold decrease in activity with S-adenosyl-L-methionine) [Lukinavicius 2012]; Q82A/N304A (no further improvement of activity compared to single mutants) [Lukinavicius 2012]; Q82A/Y254S/N304A (significantly improved actitivity with S-adenosyl-L-methionine analogs containing a S-butynyl, a S-pentynyl or a S-6-(4-aminobutanamido)hex-2-yn-1-yl group) [Lukinavicius 2012]; Y254S (significantly improved actitivity with S-adenosyl-L-methionine analogs containing a S-butynyl or a S-pentynyl group) [Lukinavicius 2012]; Y254S/N304A (significantly improved actitivity with S-adenosyl-L-methionine analogs containing a S-butynyl, a S-pentynyl or a S-6-(4-aminobutanamido)hex-2-yn-1-yl group) [Lukinavicius 2012]
pH optimum in Haemophilus parahaemolyticus: 7.5 (assay at) [van Bemmel 2009]
Temperature optimum in Haemophilus parahaemolyticus: 37 °C (assay at) [van Bemmel 2009]
Crystal structure in Haemophilus parahaemolyticus: structure-based model of the M.HhaI-DNA-cofactor complex. Residues Gln82, Tyr254 and Asn304 are in close proximity and thus might sterically interfere with the extended transferable side chains [Lukinavicius 2012]
Cloning in Haemophilus parahaemolyticus: expression in Escherichia coli [Lubys 1996]; M.HhaI overexpression in Escherichia coli strain ER1727 [van Bemmel 2009]
Application in Haemophilus parahaemolyticus: analysis (synthesis of acyclic nucleosides containing a 5-fluorouracil nucleobase, FC-ac1, and FC-ac2 to study the reaction mechanism. The oligodeoxynucleotides containing ODN-FC-ac1 and ODN-FC-ac2 show an increased flexiblilty. A negative correlation is observed between the flexibility and ODN-DNMT complex formation. A weaker nucleobase stacking effect due to the increase in flexibility at the acyclic modification site may provide a higher flip out effect, while the local flexibility would influence the scanning and recognition steps) [Utsumi 2018]
Names used in Haemophilus parahaemolyticus: M.HhaI [Cohen 2005, van Bemmel 2009, Lukinavicius 2012, Utsumi 2018]; DNA (cytosine-C5) methyltransferase [van Bemmel 2009]; hhaIM [Lukinavicius 2012, Utsumi 2018]

Protein in Escherichia coli: studied in [Gold 1964, Santi 1983, Buryanov 1978, Meister 2009, Militello 2020]; ECs_1953 (Q8X8S5) (strain EDL933, a O157:H7 strain, gene z2389, which is located within the genome of prophage CP-933R) [Chiou 2010]; dcm (P0AED9) [Militello 2014]
Natural substrates and products in Escherichia coli: DNA + S-adenosyl-L-methionine -> DNA containing 5-methylcytosine + S-adenosyl-L-homocysteine (the Z2389 DNAcytosine methyltransferase confers full protection to NotI sites by methylation of the first cytosine residue) [Chiou 2010]; DNA + S-adenosyl-L-methionine -> DNA containing 5-methylcytosine + S-adenosyl-L-homocysteine [Meister 2009]
Substrates and products in Escherichia coli: S-adenosyl-L-methionine + DNA => S-adenosyl-L-homocysteine + DNA containing 5-methylcytosine [Gold 1964]; S-adenosyl-L-methionine + DNA => S-adenosyl-L-homocysteine + DNA containing 5-methylcytosine (transfer of methyl groups to heterologous DNA) [Gold 1964]; S-adenosyl-L-methionine + DNA -> S-adenosyl-L-homocysteine + DNA containing 5-methylcytosine [Santi 1983, Buryanov 1978]; S-adenosyl-L-methionine + DNA -> S-adenosyl-L-homocysteine + DNA containing 5-methylcytosine (site-specificity) [Buryanov 1978]; DNA + S-adenosyl-L-methionine -> DNA containing 5-methylcytosine + S-adenosyl-L-homocysteine (Z2389 methylates NotI site , i.e. GCGGCCGC, and EagI site, both at the first cytosine residue) [Chiou 2010]; DNA + S-adenosyl-L-methionine -> DNA containing 5-methylcytosine + S-adenosyl-L-homocysteine (DNA methyltransferase M.EcoHK31I methylates the inner cytosine of 5'-YGGCCR-3') [Meister 2009]; site-based methylation is dependent on the relative position of the zinc finger binding sites and the target methylation site, methylation specificity for the target site also depends on zinc finger binding [Meister 2009]; S-adenosyl-L-methionine + DNA containing 5'CCWGG3' -> S-adenosyl-L-homocysteine + DNA containing 5'CCWGG3' containing 5-methylcytosine [Militello 2020]
Cofactors in Escherichia coli: S-adenosyl-L-methionine [Chiou 2010, Meister 2009]
Inhibitors (-) in Escherichia coli: S-adenosyl-L-homocysteine [Gold 1964]; 5-Azacytosine (mechanism-based inhibitor) [Santi 1983]; 5-fluorocytosine (mechanism-based inhibitor) [Santi 1983]; methylation specificity is affected by gene copy number and induction levels [Meister 2009]; 5-azacytidine [Militello 2014]
Function in Escherichia coli: physiological function (epigenetic methylation is the most common DNA modification in prokaryotes and eukaryotes and is carried out by DNA methyltransferases) [Chiou 2010]; physiological function (DCM knockout cells overexpress the drug resistance transporter SugE, linked to ethidium bromide resistance. SugE expression also increases in the presence of the DNA methylation inhibitor 5-azacytidine. The effect of Dcm on sugE expression is primarily restricted to early stationary phase, and RpoS is required for robust sugE expression. Dcm knockout cells are more resistant to ethidium bromide than wild-type cells, and complementation with a plasmid-borne dcm gene restores ethidium bromide sensitivity. SugE knockout cells are more sensitive to ethidium bromide than wild-type cells) [Militello 2014]; physiological function (no growth defect is associated with loss of cytosine DNA methylation under standard laboratory conditions, low-temperature stress conditions, and nutrient limitation conditions. Presence of Dcm positively impacts prolonged stationary phase, and cells lacking Dcm activity have increased total catalase activity compared to wild-type) [Militello 2020]
Variants in Escherichia coli: construction of a z2389 null mutant [Chiou 2010]; removal of 50 amino acids from the N-terminus of the beta fragment of M.EcoHK31I severely reduces but does not eliminate methylation activity in vivo. Design of the methylation target site and fusion of the a and betaDELTA42 fragments to zinc fingers [Meister 2009]
Subunits in Escherichia coli: heterodimer (DNA methyltransferase M.EcoHK31I is a natural heterodimer) [Meister 2009]
pH optimum in Escherichia coli: 7.5 (assay at) [Chiou 2010]
Temperature optimum in Escherichia coli: 37 °C (assay at) [Chiou 2010]
Cloning in Escherichia coli: gene z2389, located within the genome of prophage CP-933R, sequence comparisonsn, expression of His6-tagged enzyme under the control of an arabinose-inducible promoter in Escherichia coli strain BW25113 [Chiou 2010]; construction of pDIM-N7 and pAR for expression of M.EcoHK31I fragments, construction of pDIM-N7 Tyr123-alpha and pAR beta-Tyr456 plasmids for combinatorial library, the recombinantly expressed M.EcoHK31I enzyme is functional in vivo when the two fragments are encoded as separate genes, overview [Meister 2009]
Purification in Escherichia coli: recombinant His6-tagged enzyme from Escherichia coli strain BW25113 by nickel affinity chromatography [Chiou 2010]
Names used in Escherichia coli: EcoRII DNA-cytosine methylase [Buryanov 1978]; DNA cytosine methyltransferase [Chiou 2010]; Z2389 [Chiou 2010]; DNA methyltransferase [Meister 2009]; M.EcoHK31l [Meister 2009]; DCM [Militello 2014, Militello 2020]; DNA-cytosine methyltransferase [Militello 2014]

Protein in Synechocystis sp.: studied in [Darii 2009]; strain PCC 6803, gene slr021 [Ahlert 2009]
Reaction and mechanism in Synechocystis sp.: S-adenosyl-L-methionine + DNA containing cytosine = S-adenosyl-L-homocysteine + DNA containing 5-methylcytosine (catalytic reaction mechanism) [Darii 2009]
Natural substrates and products in Synechocystis sp.: DNA + S-adenosyl-L-methionine -> DNA containing 5-methylcytosine + S-adenosyl-L-homocysteine (M.SssI is the only known prokaryotic C5-MTase, which recognizes the short sequence CG and thus has the same specificity as mammalian MTases) [Darii 2009]; DNA + S-adenosyl-L-methionine -> DNA containing 5-methylcytosine + S-adenosyl-L-homocysteine [Ahlert 2009]
Substrates and products in Synechocystis sp.: DNA + S-adenosyl-L-methionine -> DNA containing 5-methylcytosine + S-adenosyl-L-homocysteine (structural basis for DNA recognition and base flipping, overview) [Darii 2009]
Cofactors in Synechocystis sp.: S-adenosyl-L-methionine [Darii 2009, Ahlert 2009]
Inhibitors (-) in Synechocystis sp.: oligodeoxyribonucleotides containing 2-(1H)-pyrimidinone [Darii 2009]; oligodeoxyribonucleotides containing 2-aminopurine [Darii 2009]
KM in Synechocystis sp.: recombinant kinetics of wild-type and mutant enzymes, overview [Darii 2009]
Function in Synechocystis sp.: physiological function (neither adenine nor cytosine methylation of the plastid DNA leads to detectable effects on transcript abundance of any gene in the plastid genome suggesting that DNA methylation, if it occurs in plastids, is unlikely to play a role in transcriptional regulation) [Ahlert 2009]
Localisation in Synechocystis sp.: if DNA methylation occurs in plastids, is unlikely to play a role in transcriptional regulation [Ahlert 2009]
Variants in Synechocystis sp.: C141S (site-directed mutagenesis in motif IV) [Darii 2009]; C368A (the mutation does not affect the enzyme activity) [Darii 2009]; E186A (site-directed mutagenesis in motif VI, almost inactive mutant) [Darii 2009]; K297A (site-directed mutagenesis in motif TRD, the mutant is resistant to Hin6I digestion) [Darii 2009]; N299A (site-directed mutagenesis in motif TRD, the mutant is resistant to Hin6I digestion) [Darii 2009]; Q147L (site-directed mutagenesis in motif IV, the mutant shows less than 10% of wild-type activity) [Darii 2009]; R230A (site-directed mutagenesis in motif VIII, almost inactive mutant) [Darii 2009]; R232A (site-directed mutagenesis in motif VIII, the mutant shows less than 10% of wild-type activity) [Darii 2009]; S145A (site-directed mutagenesis in motif IV, the mutant shows less than 10% of wild-type activity) [Darii 2009]; S2C/C141S/C368A (replacement of the active site Cys141 reduces the enzyme activity, while the substitutions Ser2Cys and Cys368Ala as well as a C-terminal Ser-His6 tag do not affect the enzyme activity) [Darii 2009]; S317A (site-directed mutagenesis in motif TRD, the mutant shows about 50% of wild-type activity) [Darii 2009]; T313A (site-directed mutagenesis in motif TRD, the mutant is resistant to Hin6I digestion) [Darii 2009]; T313D (site-directed mutagenesis in motif TRD, almost inactive mutant) [Darii 2009]; T313H (site-directed mutagenesis in motif TRD, almost inactive mutant) [Darii 2009]; V188X (replacement of the conserved Val188 from the ENV motif VI results in a 5fold increased DNA binding affinity and a 2fold decreased catalytic activity) [Darii 2009]
Temperature optimum in Synechocystis sp.: 37 °C (assay at) [Darii 2009]
Cloning in Synechocystis sp.: expression of His6-tagged SssI in Escherichia coli strain ER1821 [Darii 2009]; gene slr021, expression in Nicotiana tabacum cv. Petit Havana young leaves, analysis of DNA methylation in the plastid genome of transgeneic plants, overview [Ahlert 2009]
Purification in Synechocystis sp.: recombinant His6-tagged SssI from Escherichia coli strain ER1821 by cobalt affinity chromatography [Darii 2009]
Names used in Synechocystis sp.: C5-MTase [Darii 2009]; CG recognizing DNA methyltransferase SssI [Darii 2009]; cytosine DNA methyltransferase [Ahlert 2009]; M.Ssp6803I [Ahlert 2009]

Protein in Rattus norvegicus: studied in [Sneider 1975, Simon 1978, Cox 1979, Deng 1999, Brown 2008]; Dnmt1 (Q9Z330) [Kimura 1998]
Natural substrates and products in Rattus norvegicus: the enzyme catalyzes the methylation of DNA during replication, in NGF-induced PC12 cell. The enzyme activity is sharply reduced 4 days after induction of differentiation [Deng 1999]; methylation of genomic DNA is involved in the basic mechanism of gene inactivation, chromatin organization, X-chromosome inactivation, and genomic imprinting [Kimura 1998]; DNA + S-adenosyl-L-methionine -> DNA containing 5-methylcytosine + S-adenosyl-L-homocysteine (DNMT1 is crucial for cell survival) [Brown 2008]
Substrates and products in Rattus norvegicus: S-adenosyl-L-methionine + DNA -> S-adenosyl-L-homocysteine + DNA containing 5-methylcytosine [Sneider 1975, Simon 1978, Cox 1979, Deng 1999, Kimura 1998]; S-adenosyl-L-methionine + DNA -> S-adenosyl-L-homocysteine + DNA containing 5-methylcytosine (native and heat-denatured DNA from ethionine-treated synchronized Novikoff cells. The native DNA sample is about 3.5 fold better as a methyl acceptor than the heat-denatured sample) [Sneider 1975]; S-adenosyl-L-methionine + DNA -> S-adenosyl-L-homocysteine + DNA containing 5-methylcytosine (the enzyme is able to methylate single stranded and double stranded DNA. Previously unmethylated double-stranded DNA from prokaryotes, Micrococcus luteus, as well as from eukaryotes, Ascaris suis, can serve as substrates. The synthetic copolymers (dG-dC)n*(dC-dG)n and (dG,dC)n are also methylated. SV40 DNA is almost not methylated. PM2 DNA is a good substrate even in the supercoiled form. The enzyme methylates 1 in 17 bases in heterologous Micrococcus luteus DNA, but only 1 in 590 in homologous rat liver DNA) [Simon 1978]; DNA + S-adenosyl-L-methionine -> DNA containing 5-methylcytosine + S-adenosyl-L-homocysteine [Brown 2008]
Cofactors in Rattus norvegicus: S-adenosyl-L-methionine [Brown 2008]
Inhibitors (-) in Rattus norvegicus: S-adenosyl-L-homocysteine (potent competitive inhibitor) [Simon 1978]; putrescine (1 mM, 42% inhibition) [Cox 1979]; spermidine (1 mM, 59% inhibition) [Cox 1979]; spermine (1 mM, 97% inhibition) [Cox 1979]
Ki in Rattus norvegicus: 0.00033 mM for S-adenosyl-L-homocysteine [Simon 1978]
KM in Rattus norvegicus: 0.00025 mM for S-adenosyl-L-methionine (in presence of Micrococcus luteus DNA) [Simon 1978]
Function in Rattus norvegicus: malfunction (DNMT1 is crucial for cell survival, as in its absence cells undergo arrest in G1/S, a DNA damage response is triggered, and the cells undergo mitotic catastrophe) [Brown 2008]; physiological function (DNA methylation may play a dynamic physiological role in the adult brain, possibly, the DNA methylation pattern is undergoing constant remodeling and requires the presence of DNA methyltransferases to allow adaptation at the level of the DNA methylation pattern in response to environmental cues) [Brown 2008]
Localisation in Rattus norvegicus: nucleus [Simon 1978, Brown 2008]
Source tissue in Rattus norvegicus: Novikoff hepatoma cell [Sneider 1975]; liver [Simon 1978, Cox 1979]; placenta (the enzyme is highly expressed in placenta during mid-to late-pregnancy) [Kimura 1998]; Rcho-1 cell (the enzyme is regulated at the posttranscriptional level in terminally differentiating Rcho-1 cell) [Kimura 1998]; trophoblast (giant cell) [Kimura 1998]; brain [Brown 2008]; hippocampus (different levels of global methylation in the adult rat dentate gyrus and CA1 region in comparison with the CA2 and CA3 regions. mRNA levels of DNA methyltransferases exhibit similar regional specificity and are correlated with global DNA methylation levels) [Brown 2008]
Molecular weight in Rattus norvegicus: 115000 Da (glycerol gradient centrifugation) [Simon 1978]
pH optimum in Rattus norvegicus: 7-7.5 [Sneider 1975]
Storage in Rattus norvegicus: -70°C, the purified enzyme preparation is stable for at least 6 months [Simon 1978]; 4°C, the purified enzyme preparation is rather unstable [Simon 1978]
Purification in Rattus norvegicus: partial [Sneider 1975]

References:
[Sneider 1975] Sneider, T.W.; Teague, W.M.; Rogachevsky, L.M. S-Adenosylmethionine: DNA-cytosine 5-methyltransferase from a Novikoff rat hepatoma cell line (1975), Nucleic Acids Res., 2, 1685-1700.
[Simon 1978] Simon, D.; Grunert, F.; v.Acken, U.; Döring, H.P.; Kröger, H. DNA-methylase from regenerating rat liver: purification and characterisation (1978), Nucleic Acids Res., 5, 2153-2167.
[Gold 1964] Gold, M.; Hurwitz, J. The enzymatic methylation of ribonucleic acid and deoxyribonucleic acid (1964), J. Biol. Chem., 239, 3858-3865.
[Cox 1979] Cox, R. Polyamines inhibit DNA methylation in vitro (1979), Biochem. Biophys. Res. Commun., 86, 594-598.
[Santi 1983] Santi, D.V.; Garrett, C.E.; Barr, P.J. On the mechanism of inhibition of DNA-cytosine methyltransferases by cytosine analogs (1983), Cell, 33, 9-10.
[Giordano 1991] Giordano, M.; Mattachini, M.E.; Cella, R.; Pedrali-Noy, G. Purification and properties of a novel DNA methyltransferase from cultured rice cells (1991), Biochem. Biophys. Res. Commun., 177, 711-719.
[Buryanov 1978] Buryanov, Y.I.; Bogdarina, I.G.; Bayev, A.A. Site specificity and chromatographic properties of E. coli K12 and EcoRIIDNA-cytosine methylases (1978), FEBS Lett., 88, 251-254.
[Deng 1999] Deng, J.; Szyf, M. Downregulation of DNA (cytosine-5-)methyltransferase is a late event in NGF-induced PC12 cell differentiation (1999), Mol. Brain Res., 71, 23-31.
[Kimura 1998] Kimura, H.; Takeda, T.; Tanaka, S.; Ogawa, T.; Shiota, K. Expression of rat DNA (cytosine-5) methyltransferase (DNA MTase) in rodent trophoblast giant cells: molecular cloning and characterization of rat DNA MTase (1998), Biochem. Biophys. Res. Commun., 253, 495-501.
[Lubys 1996] Lubys, A.; Lubienne, J.; Kulakauskas, S.; Stankevivius, K.; Timinskas, A.; Janulaitis, A. Cloning and analysis of the genes encoding the type IIS restriction-modification system HpHI from Haemophilus parahaemolyticus (1996), Nucleic Acids Res., 24, 2760-2766.
[Cohen 2005] Cohen, H.M.; Griffiths, A.D.; Tawfik, D.S.; Loakes, D. Determinants of cofactor binding to DNA methyltransferases: insights from a systematic series of structural variants of S-adenosylhomocysteine (2005), Org. Biomol. Chem., 3, 152-161.
[van Bemmel 2009] van Bemmel, D.M.; Brank, A.S.; Eritja, R.; Marquez, V.E.; Christman, J.K. DNA (Cytosine-C5) methyltransferase inhibition by oligodeoxyribonucleotides containing 2-(1H)-pyrimidinone (zebularine aglycon) at the enzymatic target site (2009), Biochem. Pharmacol., 78, 633-641.
[Darii 2009] Darii, M.V.; Cherepanova, N.A.; Subach, O.M.; Kirsanova, O.V.; Rasko, T.; Slaska-Kiss, K.; Kiss, A.; Deville-Bonne, D.; Reboud-Ravaux, M.; Gromova, E.S. Mutational analysis of the CG recognizing DNA methyltransferase SssI: insight into enzyme-DNA interactions (2009), Biochim. Biophys. Acta, 1794, 1654-1662.
[Sharma 2009] Sharma, R.; Mohan Singh, R.; Malik, G.; Deveshwar, P.; Tyagi, A.; Kapoor, S.; Kapoor, M. Rice cytosine DNA methyltransferases - gene expression profiling during reproductive development and abiotic stress (2009), FEBS J., 276, 6301-6311.
[Chiou 2010] Chiou, C.S.; Li, H.Y.; Tung, S.K.; Chen, C.Y.; Teng, C.H.; Shu, J.C.; Tseng, J.T.; Hsu, C.Y.; Chen, C.C. Identification of prophage gene z2389 in Escherichia coli EDL933 encoding a DNA cytosine methyltransferase for full protection of NotI sites (2010), Int. J. Med. Microbiol., 300, 296-303.
[Ahlert 2009] Ahlert, D.; Stegemann, S.; Kahlau, S.; Ruf, S.; Bock, R. Insensitivity of chloroplast gene expression to DNA methylation (2009), Mol. Gen. Genet., 282, 17-24.
[Brown 2008] Brown, S.E.; Weaver, I.C.; Meaney, M.J.; Szyf, M. Regional-specific global cytosine methylation and DNA methyltransferase expression in the adult rat hippocampus (2008), Neurosci. Lett., 440, 49-53.
[Meister 2009] Meister, G.E.; Chandrasegaran, S.; Ostermeier, M. Heterodimeric DNA methyltransferases as a platform for creating designer zinc finger methyltransferases for targeted DNA methylation in cells (2009), Nucleic Acids Res., 38, 1749-1759.
[Teerawanichpan 2009] Teerawanichpan, P.; Krittanai, P.; Chauvatcharin, N.; Narangajavana, J. Purification and characterization of rice DNA methyltransferase (2009), Plant Physiol. Biochem., 47, 671-680.
[Militello 2014] Militello, K.T.; Mandarano, A.H.; Varechtchouk, O.; Simon, R.D. Cytosine DNA methylation influences drug resistance in Escherichia coli through increased sugE expression (2014), FEMS Microbiol. Lett., 350, 100-106.
[Lukinavicius 2012] Lukinavicius, G.; Lapinaite, A.; Urbanaviciute, G.; Gerasimaite, R.; Klimasauskas, S. Engineering the DNA cytosine-5 methyltransferase reaction for sequence-specific labeling of DNA (2012), Nucleic Acids Res., 40, 11594-11602.
[Utsumi 2018] Utsumi, S.; Sato, K.; Ichikawa, S. Insight into the recognition mechanism of DNA cytosine-5 methyltransferases (DNMTs) by incorporation of acyclic 5-fluorocytosine (FC) nucleosides into DNA (2018), Bioorg. Med. Chem. Lett., 28, 2189-2194 .
[Kasai 2018] Kasai, Y.; Sato, K.; Utsumi, S.; Ichikawa, S. Improvement of SNAr reaction rate by an electron-withdrawing group in the crosslinking of DNA cytosine-5 methyltransferase by a covalent oligodeoxyribonucleotide inhibitor (2018), ChemBioChem, 19, 1866-1872 .
[Militello 2020] Militello, K.T.; Finnerty-Haggerty, L.; Kambhampati, O.; Huss, R.; Knapp, R. DNA cytosine methyltransferase enhances viability during prolonged stationary phase in Escherichia coli (2020), FEMS Microbiol. Lett., 367, fnaa166.